MNXR190354: Acyl Coenzyme A Oxidase

Reaction: (2E)-pristenoyl-CoA (MNXM1103309) + H2O2 (MNXM732620) = (2S)-pristanoyl-CoA (MNXM733833) + O2 (MNXM735438)
Mass and charge balanced.

The same reaction in each source database:
- BiGG RE3086X (Acyl Coenzyme A Oxidase): Hydrogen peroxide + Trans-2,3-Dehydropristanoyl Coenzyme A = O2 O2 + (2S)-Pristanoyl Coenzyme A
- Rhea 40459: (2S)-pristanoyl-CoA + O2 = (2E)-pristenoyl-CoA + H2O2
- VMH RE3086X: O2 + (2S)-pristanoyl-CoA => Hydrogen peroxide + trans-2,3-dehydropristanoyl-CoA
